Ethacridine
Homo sapiens, Comparative Toxicogenomics Database, MeSH D004975

Ethacridine affects the activity of protein:
- TP53 (PMID 35435491)

Interactions in context:
- Ethacridine inhibits the reaction [Chenodeoxycholic Acid results in increased activity of NR1H4 protein] (PMID 25257666)
- Ethacridine inhibits the reaction [pregna-4,17-diene-3,16-dione results in decreased activity of NR1H4 protein] (PMID 25257666)
